One subsystem of Recon3D, a genome-scale metabolic model of Homo sapiens: 453 reactions and 49 genes (part 1 of 2).

1. 24,25-Dihydroxyvitamin D3 transport from mitochondria
   24R,25-Dihydroxyvitamin D3 [mitochondria] → 24R,25-Dihydroxyvitamin D3 [cytosol]
   MetaNetX MNXR94734

2. 10-Formyltetrahydrofolate mitochondrial transport via diffusion
   10-Formyltetrahydrofolate [cytosol] ⇌ 10-Formyltetrahydrofolate [mitochondria]
   MetaNetX MNXR94672

3. 24,25-Dihydroxyvitamin D2 transport from mitochondria
   24R,25-Dihyoxyvitamin D2 [mitochondria] → 24R,25-Dihyoxyvitamin D2 [cytosol]
   MetaNetX MNXR94733

4. 3-amino-isobutyrate transport, mitochondrial
   L-3-Amino-isobutanoate [mitochondria] → L-3-Amino-isobutanoate [cytosol]
   Genes: ABAT or ABAT
   MetaNetX MNXR94853

5. 3-methyl-2-oxobutanoate mitochondrial transport via proton symport
   3-Methyl-2-oxobutanoate [cytosol] + H+ [cytosol] → 3-Methyl-2-oxobutanoate [mitochondria] + H+ [mitochondria]
   MetaNetX MNXR94923

6. 3-Methyl-2-oxopentanoate mitochondrial transport via proton symport
   (S)-3-Methyl-2-oxopentanoate [cytosol] + H+ [cytosol] → (S)-3-Methyl-2-oxopentanoate [mitochondria] + H+ [mitochondria]
   MetaNetX MNXR94927

7. 4-methyl-2-oxopentanoate mitochondrial transport  via proton symport
   4-Methyl-2-oxopentanoate [cytosol] + H+ [cytosol] → 4-Methyl-2-oxopentanoate [mitochondria] + H+ [mitochondria]
   MetaNetX MNXR95034

8. 5-glutamyl-THF transport,m mitochondrial
   Pentaglutamyl folate (THF) [mitochondria] → Pentaglutamyl folate (THF) [cytosol]
   MetaNetX MNXR95093

9. 7-glutamyl-DHF transport,m mitochondrial
   Heptaglutamyl folate (DHF) [mitochondria] → Heptaglutamyl folate (DHF) [cytosol]
   MetaNetX MNXR95109

10. Aminoacetone transport (mitochondrial)
   Aminoacetone [mitochondria] → Aminoacetone [cytosol]
   MetaNetX MNXR95150

11. Equilibrative nucleoside transporter, mitochondrial
   Adenosine [cytosol] ⇌ Adenosine [mitochondria]
   Genes: SLC29A1
   MetaNetX MNXR95460

12. Aldosterone intracellular transport
   Aldstrn c [cytosol] ⇌ Aldstrn c [mitochondria]
   MetaNetX MNXR95763

13. (R)-3-Hydroxybutanoate mitochondrial transport via H+ symport
   (R)-3-Hydroxybutanoate [cytosol] + H+ [cytosol] ⇌ (R)-3-Hydroxybutanoate [mitochondria] + H+ [mitochondria]
   MetaNetX MNXR96249

14. Biotin reversible transport via proton symport, mitochondria
   Biotin [cytosol] + H+ [cytosol] ⇌ Biotin [mitochondria] + H+ [mitochondria]
   Genes: SLC16A1
   MetaNetX MNXR96334

15. Cob(II)alamine transport, mitochondrial
   Cob II alamin C62H88CoN13O14P [cytosol] → Cob II alamin C62H88CoN13O14P [mitochondria]
   Genes: MMAA
   MetaNetX MNXR96475

16. Intracellular transport
   CDP diacylglycerol (homo sapiens) [cytosol] ⇌ CDP diacylglycerol (homo sapiens) [mitochondria]
   MetaNetX MNXR96550

17. Cholesterol intracellular transport
   Chsterol c [cytosol] ⇌ Chsterol c [mitochondria]
   Rhea 39747, 39749; MetaNetX MNXR96700

18. Cholesterol intracellular transport
   Chsterol c [lysosome] ⇌ Chsterol c [mitochondria]
   Genes: STARD3
   Rhea 39747, 39749; MetaNetX MNXR96700

19. Cholesterol intracellular transport
   Chsterol c [endoplasmic reticulum] ⇌ Chsterol c [mitochondria]
   Rhea 39747, 39749; MetaNetX MNXR96700

20. CO2 transport  diffusion   mitochondrial
   CO2 [cytosol] ⇌ CO2 [mitochondria]
   MetaNetX MNXR96810

21. CoA transporter  mitochondrial   irreversible
   CoA [cytosol] ⇌ CoA [mitochondria]
   Genes: SLC25A16
   MetaNetX MNXR96815

22. Cortisol intracellular transport
   Crtsl c [cytosol] ⇌ Crtsl c [mitochondria]
   MetaNetX MNXR96917

23. Cyanide transport via diffusion (mitochondrial)
   Hydrogen cyanide [cytosol] ⇌ Hydrogen cyanide [mitochondria]
   MetaNetX MNXR96957

24. Lipid, flip-flop intracellular transport
   All trans Decaprenyl diphosphate [cytosol] ⇌ All trans Decaprenyl diphosphate [mitochondria]
   MetaNetX MNXR97225

25. Deoyguanosine transport in mitochondria
   Deoxyguanosine [cytosol] ⇌ Deoxyguanosine [mitochondria]
   MetaNetX MNXR97324

26. Dihydrofolate reversible mitochondrial transport
   7,8-Dihydrofolate [cytosol] ⇌ 7,8-Dihydrofolate [mitochondria]
   MetaNetX MNXR97404

27. Dimethylglycine transport via diffusion (cytosol to mitochondria)
   N,N-Dimethylglycine [cytosol] ⇌ N,N-Dimethylglycine [mitochondria]
   MetaNetX MNXR97519

28. DATP transport via ADP antiport
   ADP [mitochondria] + DATP [cytosol] → ADP [cytosol] + DATP [mitochondria]
   Genes: SLC25A19
   MetaNetX MNXR97638

29. DUTP transport via ADP antiport
   ADP [mitochondria] + DUTP [cytosol] → ADP [cytosol] + DUTP [mitochondria]
   Genes: SLC25A19
   MetaNetX MNXR97655

30. DUTP transport via ATP antiport
   ATP [mitochondria] + DUTP [cytosol] → ATP [cytosol] + DUTP [mitochondria]
   Genes: SLC25A19
   MetaNetX MNXR97656

31. DTTP transport via ADP antiport
   ADP [mitochondria] + DTTP [cytosol] → ADP [cytosol] + DTTP [mitochondria]
   Genes: SLC25A19
   MetaNetX MNXR97658

32. DCTP transport via ADP antiport
   ADP [mitochondria] + DCTP [cytosol] → ADP [cytosol] + DCTP [mitochondria]
   Genes: SLC25A19
   MetaNetX MNXR97668

33. DCTP transport via ATP antiport
   ATP [mitochondria] + DCTP [cytosol] → ATP [cytosol] + DCTP [mitochondria]
   Genes: SLC25A19
   MetaNetX MNXR97669

34. DGTP transport via ATP antiport
   ATP [mitochondria] + DGTP [cytosol] → ATP [cytosol] + DGTP [mitochondria]
   Genes: SLC25A19
   MetaNetX MNXR97670

35. Formaldehyde transport via diffusion (mitochondrial)
   Formaldehyde [mitochondria] ⇌ Formaldehyde [cytosol]
   MetaNetX MNXR99238

36. Formate mitochondrial transport
   Formate [mitochondria] ⇌ Formate [cytosol]
   Rhea 29681, 29680; MetaNetX MNXR99620

37. L-glutamine transport via electroneutral transporter
   L-Glutamine [cytosol] → L-Glutamine [mitochondria]
   MetaNetX MNXR100259

38. Glycine passive transport to mitochondria
   Glycine [cytosol] ⇌ Glycine [mitochondria]
   MetaNetX MNXR100371

39. Hydrogen peroxide transport via diffusion, mitochondria
   Hydrogen peroxide [cytosol] → Hydrogen peroxide [mitochondria]
   MetaNetX MNXR98640

40. Hydroxymethylglutaryl CoA reversible mitochondrial transport
   Hydroxymethylglutaryl CoA [cytosol] ⇌ Hydroxymethylglutaryl CoA [mitochondria]
   MetaNetX MNXR100661

41. Isoleucine transport from mitochondria to cytosol
   L-Isoleucine [mitochondria] ⇌ L-Isoleucine [cytosol]
   MetaNetX MNXR100824

42. L-lactate transport via diffusion (cytosol to mitochondria)
   L-Lactate [cytosol] → L-Lactate [mitochondria]
   Genes: AQP9
   Rhea 34989, 34988; MetaNetX MNXR100999

43. Superoxide anion transport via diffusion (mitochondria)
   Superoxide anion [cytosol] ⇌ Superoxide anion [mitochondria]
   MetaNetX MNXR102089

44. Octanoyl-CoA transport, diffusion
   Octanoyl-CoA (n-C8:0CoA) [cytosol] → Octanoyl-CoA (n-C8:0CoA) [mitochondria]
   MetaNetX MNXR102138

45. Phosphatidylcholine flippase
   ATP [cytosol] + H2O [cytosol] + Phosphatidylcholine (homo sapiens) [mitochondria] → ADP [cytosol] + H+ [cytosol] + Phosphatidylcholine (homo sapiens) [cytosol] + Phosphate [cytosol]
   Genes: ATP10A
   MetaNetX MNXR102401

46. Protoheme transport (mitochondria)
   Protoheme [mitochondria] ⇌ Protoheme [cytosol]
   MetaNetX MNXR102625

47. L proline transport  mitochondrial
   L-Proline [cytosol] → L-Proline [mitochondria]
   MetaNetX MNXR103213

48. Phosphatidylserine flippase
   ATP [cytosol] + H2O [cytosol] + Phosphatidylserine (homo sapiens) [cytosol] → ADP [cytosol] + H+ [cytosol] + Phosphate [cytosol] + Phosphatidylserine (homo sapiens) [mitochondria]
   Genes: ATP8A1 or ATP10A
   MetaNetX MNXR103249

49. Thiocyanate transport via diffusion (mitochondrial)
   Thiocyanate [mitochondria] → Thiocyanate [cytosol]
   MetaNetX MNXR104749

50. 5,6,7,8-Tetrahydrofolate transport, diffusion, mitochondrial
   5,6,7,8-Tetrahydrofolate [cytosol] ⇌ 5,6,7,8-Tetrahydrofolate [mitochondria]
   MetaNetX MNXR104812

51. Thiamine monophosphate transport, mitochondrial
   H2O [mitochondria] + Thiamin monophosphate [cytosol] ⇌ H2O [cytosol] + Thiamin monophosphate [mitochondria]
   MetaNetX MNXR143079

52. Thiamine transport in via proton symport, mitochondrial
   H+ [cytosol] + Thiamin [cytosol] → H+ [mitochondria] + Thiamin [mitochondria]
   MetaNetX MNXR138863

53. Thymd transport
   Thymidine [cytosol] ⇌ Thymidine [mitochondria]
   Genes: SLC29A1
   MetaNetX MNXR104821

54. 27 hydroxy cholesterol transport
   27-Hydroxycholesterol [endoplasmic reticulum] ⇌ 27-Hydroxycholesterol [mitochondria]
   MetaNetX MNXR105232

55. Transport of 26-Hydroxycholesterol, Intracellular
   27-Hydroxycholesterol [mitochondria] ⇌ 27-Hydroxycholesterol [cytosol]

56. Lipid, flip-flop intracellular transport
   3alpha,7alpha-Dihydroxy-5beta-cholestane [cytosol] ⇌ 3alpha,7alpha-Dihydroxy-5beta-cholestane [mitochondria]
   MetaNetX MNXR105233

57. Lipid, flip-flop intracellular transport
   3alpha,7alpha,12alpha-Trihydroxy-5beta-cholestane [cytosol] ⇌ 3alpha,7alpha,12alpha-Trihydroxy-5beta-cholestane [mitochondria]
   MetaNetX MNXR105242

58. Mitochondrial Carrier (MC) TCDB:2.A.29.21.1
   GDP [mitochondria] + GTP [cytosol] ⇌ GDP [cytosol] + GTP [mitochondria]
   Genes: SLC25A6
   MetaNetX MNXR105390

59. Mitochondrial Carrier (MC) TCDB:2.A.29.2.2
   Malonate; propanedioate [cytosol] + Sulfite [mitochondria] ⇌ Malonate; propanedioate [mitochondria] + Sulfite [cytosol]
   Genes: SLC25A10
   MetaNetX MNXR105399

60. Mitochondrial Carrier (MC) TCDB:2.A.29.2.2
   Malonate; propanedioate [cytosol] + Phosphate [mitochondria] ⇌ Malonate; propanedioate [mitochondria] + Phosphate [cytosol]
   Genes: SLC25A10
   MetaNetX MNXR105397

61. Mitochondrial Carrier (MC) TCDB:2.A.29.2.2
   Malonate; propanedioate [cytosol] + Sulfate [mitochondria] ⇌ Malonate; propanedioate [mitochondria] + Sulfate [cytosol]
   Genes: SLC25A10
   MetaNetX MNXR105398

62. Fumarate:sulfate antiport, mitochondrial
   Fumarate [cytosol] + Sulfate [mitochondria] ⇌ Fumarate [mitochondria] + Sulfate [cytosol]
   Genes: SLC25A10
   MetaNetX MNXR99709

63. Fumarate transport, mitochondrial
   Fumarate [cytosol] + Phosphate [mitochondria] ⇌ Fumarate [mitochondria] + Phosphate [cytosol]
   Genes: SLC25A10
   MetaNetX MNXR99716

64. Mitochondrial Carrier (MC) TCDB:2.A.29.2.2
   Fumarate [cytosol] + L-Malate [mitochondria] ⇌ Fumarate [mitochondria] + L-Malate [cytosol]
   Genes: SLC25A10
   MetaNetX MNXR105394

65. Fumarate:sulfite antiport, mitochondrial
   Fumarate [cytosol] + Sulfite [mitochondria] ⇌ Fumarate [mitochondria] + Sulfite [cytosol]
   Genes: SLC25A10
   MetaNetX MNXR99708

66. Fumarate:thiosulfate antiport, mitochondrial
   Fumarate [cytosol] + Thiosulfate [mitochondria] ⇌ Fumarate [mitochondria] + Thiosulfate [cytosol]
   Genes: SLC25A10
   MetaNetX MNXR99710

67. Succinate fumarate transport  mitochondrial
   Fumarate [mitochondria] + Succinate [cytosol] ⇌ Fumarate [cytosol] + Succinate [mitochondria]
   Genes: SLC25A10
   Rhea 29326, 29324; MetaNetX MNXR104633

68. Mitochondrial Carrier (MC) TCDB:2.A.29.2.2
   2-Oxoglutarate [cytosol] + Succinate [mitochondria] ⇌ 2-Oxoglutarate [mitochondria] + Succinate [cytosol]
   Genes: SLC25A10
   MetaNetX MNXR105393

69. Dicarboxylate/tricarboxylate carrier (mal:akg), mitochondrial
   2-Oxoglutarate [mitochondria] + L-Malate [cytosol] ⇌ 2-Oxoglutarate [cytosol] + L-Malate [mitochondria]
   Genes: SLC25A11 or SLC25A10
   MetaNetX MNXR95659

70. Mitochondrial Carrier (MC) TCDB:2.A.29.7.2
   Cis-aconitate(3-); (1Z)-prop-1-ene-1,2,3-tricarboxylat [mitochondria] + 2-Oxoglutarate [cytosol] ⇌ Cis-aconitate(3-); (1Z)-prop-1-ene-1,2,3-tricarboxylat [cytosol] + 2-Oxoglutarate [mitochondria]
   Genes: SLC25A1
   MetaNetX MNXR106258

71. Mitochondrial Carrier (MC) TCDB:2.A.29.7.2
   Cis-aconitate(3-); (1Z)-prop-1-ene-1,2,3-tricarboxylat [cytosol] + Citrate [mitochondria] ⇌ Cis-aconitate(3-); (1Z)-prop-1-ene-1,2,3-tricarboxylat [mitochondria] + Citrate [cytosol]
   Genes: SLC25A1
   MetaNetX MNXR106253

72. Mitochondrial Carrier (MC) TCDB:2.A.29.7.2
   Cis-aconitate(3-); (1Z)-prop-1-ene-1,2,3-tricarboxylat [cytosol] + Isocitrate [mitochondria] ⇌ Cis-aconitate(3-); (1Z)-prop-1-ene-1,2,3-tricarboxylat [mitochondria] + Isocitrate [cytosol]
   Genes: SLC25A1
   MetaNetX MNXR106254

73. Mitochondrial Carrier (MC) TCDB:2.A.29.7.2
   Cis-aconitate(3-); (1Z)-prop-1-ene-1,2,3-tricarboxylat [mitochondria] + Succinate [cytosol] ⇌ Cis-aconitate(3-); (1Z)-prop-1-ene-1,2,3-tricarboxylat [cytosol] + Succinate [mitochondria]
   Genes: SLC25A1
   MetaNetX MNXR106259

74. Mitochondrial Carrier (MC) TCDB:2.A.29.7.2
   Cis-aconitate(3-); (1Z)-prop-1-ene-1,2,3-tricarboxylat [mitochondria] + L-Malate [cytosol] ⇌ Cis-aconitate(3-); (1Z)-prop-1-ene-1,2,3-tricarboxylat [cytosol] + L-Malate [mitochondria]
   Genes: SLC25A1
   MetaNetX MNXR106260

75. Mitochondrial Carrier (MC) TCDB:2.A.29.7.2
   Cis-aconitate(3-); (1Z)-prop-1-ene-1,2,3-tricarboxylat [mitochondria] + Oxalate [cytosol] ⇌ Cis-aconitate(3-); (1Z)-prop-1-ene-1,2,3-tricarboxylat [cytosol] + Oxalate [mitochondria]
   Genes: SLC25A1
   MetaNetX MNXR106261

76. Mitochondrial Carrier (MC) TCDB:2.A.29.7.2
   Cis-aconitate(3-); (1Z)-prop-1-ene-1,2,3-tricarboxylat [cytosol] + 2-Oxoglutarate [mitochondria] + H+ [cytosol] → Cis-aconitate(3-); (1Z)-prop-1-ene-1,2,3-tricarboxylat [mitochondria] + 2-Oxoglutarate [cytosol] + H+ [mitochondria]
   Genes: SLC25A1
   MetaNetX MNXR106269

77. Mitochondrial Carrier (MC) TCDB:2.A.29.7.2
   Cis-aconitate(3-); (1Z)-prop-1-ene-1,2,3-tricarboxylat [mitochondria] + Phosphoenolpyruvate [cytosol] → Cis-aconitate(3-); (1Z)-prop-1-ene-1,2,3-tricarboxylat [cytosol] + Phosphoenolpyruvate [mitochondria]
   Genes: SLC25A1
   MetaNetX MNXR106274

78. Mitochondrial Carrier (MC) TCDB:2.A.29.7.2
   Cis-aconitate(3-); (1Z)-prop-1-ene-1,2,3-tricarboxylat [cytosol] + H+ [cytosol] + Succinate [mitochondria] → Cis-aconitate(3-); (1Z)-prop-1-ene-1,2,3-tricarboxylat [mitochondria] + H+ [mitochondria] + Succinate [cytosol]
   Genes: SLC25A1
   MetaNetX MNXR106270

79. Mitochondrial Carrier (MC) TCDB:2.A.29.2.2
   Sulfate [mitochondria] + Succinate [cytosol] ⇌ Sulfate [cytosol] + Succinate [mitochondria]
   Genes: SLC25A10
   MetaNetX MNXR105395

80. Malate:sulfate antiport, mitochondrial
   L-Malate [cytosol] + Sulfate [mitochondria] ⇌ L-Malate [mitochondria] + Sulfate [cytosol]
   Genes: SLC25A10
   MetaNetX MNXR101349

81. Citrate transport  mitochondrial
   Citrate [cytosol] + L-Malate [mitochondria] ⇌ Citrate [mitochondria] + L-Malate [cytosol]
   Genes: SLC25A1
   MetaNetX MNXR96753

82. Mitochondrial Carrier (MC) TCDB:2.A.29.7.2
   Citrate [cytosol] + Succinate [mitochondria] ⇌ Citrate [mitochondria] + Succinate [cytosol]
   Genes: SLC25A1
   Rhea 28837, 28836; MetaNetX MNXR96752

83. Mitochondrial Carrier (MC) TCDB:2.A.29.7.2
   Citrate [mitochondria] + Oxalate [cytosol] ⇌ Citrate [cytosol] + Oxalate [mitochondria]
   Genes: SLC25A1
   MetaNetX MNXR106255

84. Mitochondrial Carrier (MC) TCDB:2.A.29.7.2
   Citrate [cytosol] + H+ [cytosol] + Succinate [mitochondria] → Citrate [mitochondria] + H+ [mitochondria] + Succinate [cytosol]
   Genes: SLC25A1
   MetaNetX MNXR106263

85. Citratetransporter,mitochondrial
   Citrate [mitochondria] → Citrate [cytosol]

86. Mitochondrial Carrier (MC) TCDB:2.A.29.7.2
   Citrate [cytosol] + H+ [cytosol] + Oxalate [mitochondria] → Citrate [mitochondria] + H+ [mitochondria] + Oxalate [cytosol]
   Genes: SLC25A1
   MetaNetX MNXR106264

87. Citrate transport  mitochondrial
   Citrate [cytosol] + Phosphoenolpyruvate [mitochondria] ⇌ Citrate [mitochondria] + Phosphoenolpyruvate [cytosol]
   Genes: SLC25A1
   MetaNetX MNXR96754

88. Dicarboxylate/tricarboxylate carrier (akg:cit), mitochondrial
   2-Oxoglutarate [cytosol] + Citrate [mitochondria] ⇌ 2-Oxoglutarate [mitochondria] + Citrate [cytosol]
   Genes: SLC25A1
   MetaNetX MNXR95654

89. Mitochondrial Carrier (MC) TCDB:2.A.29.7.2
   2-Oxoglutarate [mitochondria] + H+ [cytosol] + Isocitrate [cytosol] → 2-Oxoglutarate [cytosol] + H+ [mitochondria] + Isocitrate [mitochondria]
   Genes: SLC25A1
   MetaNetX MNXR106265

90. Mitochondrial Carrier (MC) TCDB:2.A.29.2.1
   2-Oxoglutarate [mitochondria] + Reduced glutathione [cytosol] ⇌ 2-Oxoglutarate [cytosol] + Reduced glutathione [mitochondria]
   Genes: SLC25A11
   MetaNetX MNXR106328

91. Mitochondrial Carrier (MC) TCDB:2.A.29.2.7
   2-Oxoglutarate [cytosol] + Phosphate [mitochondria] → 2-Oxoglutarate [mitochondria] + Phosphate [cytosol]
   Genes: SLC25A10
   MetaNetX MNXR106292

92. Mitochondrial Carrier (MC) TCDB:2.A.29.7.2
   2-Oxoglutarate [mitochondria] + Citrate [cytosol] + H+ [cytosol] → 2-Oxoglutarate [cytosol] + Citrate [mitochondria] + H+ [mitochondria]
   Genes: SLC25A1
   MetaNetX MNXR106262

93. Citrate transport  mitochondrial
   Citrate [cytosol] + Isocitrate [mitochondria] ⇌ Citrate [mitochondria] + Isocitrate [cytosol]
   Genes: SLC25A1
   MetaNetX MNXR96755

94. Dicarboxylate/tricarboxylate carrier (mal:icit), mitochondrial
   Isocitrate [mitochondria] + L-Malate [cytosol] ⇌ Isocitrate [cytosol] + L-Malate [mitochondria]
   Genes: SLC25A1
   MetaNetX MNXR101344

95. Mitochondrial Carrier (MC) TCDB:2.A.29.7.2
   Isocitrate [mitochondria] + Succinate [cytosol] ⇌ Isocitrate [cytosol] + Succinate [mitochondria]
   Genes: SLC25A1
   MetaNetX MNXR106256

96. Mitochondrial Carrier (MC) TCDB:2.A.29.7.2
   H+ [cytosol] + Isocitrate [cytosol] + L-Malate [mitochondria] → H+ [mitochondria] + Isocitrate [mitochondria] + L-Malate [cytosol]
   Genes: SLC25A1
   MetaNetX MNXR106267

97. Mitochondrial Carrier (MC) TCDB:2.A.29.7.2
   Isocitrate [mitochondria] + Oxalate [cytosol] ⇌ Isocitrate [cytosol] + Oxalate [mitochondria]
   Genes: SLC25A1
   MetaNetX MNXR106257

98. Mitochondrial Carrier (MC) TCDB:2.A.29.7.2
   H+ [cytosol] + Isocitrate [cytosol] + Oxalate [mitochondria] → H+ [mitochondria] + Isocitrate [mitochondria] + Oxalate [cytosol]
   Genes: SLC25A1
   MetaNetX MNXR106268

99. Mitochondrial Carrier (MC) TCDB:2.A.29.7.2
   Isocitrate [mitochondria] + Phosphoenolpyruvate [cytosol] → Isocitrate [cytosol] + Phosphoenolpyruvate [mitochondria]
   Genes: SLC25A1
   MetaNetX MNXR106273

100. Mitochondrial Carrier (MC) TCDB:2.A.29.7.2
   H+ [cytosol] + Isocitrate [cytosol] + Succinate [mitochondria] → H+ [mitochondria] + Isocitrate [mitochondria] + Succinate [cytosol]
   Genes: SLC25A1
   MetaNetX MNXR106266

101. Mitochondrial Carrier (MC) TCDB:2.A.29.2.2
   Sulfite [mitochondria] + Succinate [cytosol] ⇌ Sulfite [cytosol] + Succinate [mitochondria]
   Genes: SLC25A10
   MetaNetX MNXR105396

102. Malate:sulfite antiport, mitochondrial
   L-Malate [cytosol] + Sulfite [mitochondria] ⇌ L-Malate [mitochondria] + Sulfite [cytosol]
   Genes: SLC25A10
   MetaNetX MNXR101348

103. Malate transport  mitochondrial
   L-Malate [cytosol] + Phosphate [mitochondria] ⇌ L-Malate [mitochondria] + Phosphate [cytosol]
   Genes: SLC25A10
   MetaNetX MNXR101374

104. Mitochondrial Carrier (MC) TCDB:2.A.29.7.2
   Cis-aconitate(3-); (1Z)-prop-1-ene-1,2,3-tricarboxylat [cytosol] + H+ [cytosol] + L-Malate [mitochondria] → Cis-aconitate(3-); (1Z)-prop-1-ene-1,2,3-tricarboxylat [mitochondria] + H+ [mitochondria] + L-Malate [cytosol]
   Genes: SLC25A1
   MetaNetX MNXR106271

105. Dicarboxylate/tricarboxylate carrier (mal:oaa), mitochondrial
   L-Malate [mitochondria] + Oxaloacetate [cytosol] ⇌ L-Malate [cytosol] + Oxaloacetate [mitochondria]
   MetaNetX MNXR101346

106. Malate:thiosulfate antiport, mitochondrial
   L-Malate [cytosol] + Thiosulfate [mitochondria] ⇌ L-Malate [mitochondria] + Thiosulfate [cytosol]
   Genes: SLC25A10
   MetaNetX MNXR101357

107. HMR 4964
   Citrate [cytosol] + H+ [cytosol] + L-Malate [mitochondria] → Citrate [mitochondria] + H+ [mitochondria] + L-Malate [cytosol]
   Genes: SLC25A1

108. Succinate transport  mitochondrial
   Phosphate [mitochondria] + Succinate [cytosol] ⇌ Phosphate [cytosol] + Succinate [mitochondria]
   Genes: SLC25A10
   MetaNetX MNXR104626

109. Mitochondrial Carrier (MC) TCDB:2.A.29.2.7
   Oxalate [cytosol] + Phosphate [mitochondria] ⇌ Oxalate [mitochondria] + Phosphate [cytosol]
   Genes: SLC25A10
   MetaNetX MNXR106293

110. Mitochondrial Carrier (MC) TCDB:2.A.29.7.2
   Cis-aconitate(3-); (1Z)-prop-1-ene-1,2,3-tricarboxylat [cytosol] + H+ [cytosol] + Oxalate [mitochondria] → Cis-aconitate(3-); (1Z)-prop-1-ene-1,2,3-tricarboxylat [mitochondria] + H+ [mitochondria] + Oxalate [cytosol]
   Genes: SLC25A1
   MetaNetX MNXR106272

111. Mitochondrial Carrier (MC) TCDB:2.A.29.2.7
   Reduced glutathione [cytosol] + Phosphate [mitochondria] ⇌ Reduced glutathione [mitochondria] + Phosphate [cytosol]
   Genes: SLC25A10
   MetaNetX MNXR105402

112. Active transport
   Putrescine [mitochondria] ⇌ Putrescine [cytosol]
   MetaNetX MNXR103339

113. Postulated transport reaction
   Thymine [cytosol] → Thymine [mitochondria]
   MetaNetX MNXR104853

114. Postulated transport reaction
   3-Phospho-D-glycerate [mitochondria] → 3-Phospho-D-glycerate [cytosol]
   MetaNetX MNXR94974

115. Facilitated diffusion
   Folate [cytosol] → Folate [mitochondria]
   MetaNetX MNXR105408

116. Facilitated diffusion
   5,6-Dihydrothymine [mitochondria] → 5,6-Dihydrothymine [cytosol]
   MetaNetX MNXR105411

117. Facilitated diffusion
   DTMP [cytosol] ⇌ DTMP [mitochondria]
   MetaNetX MNXR97806

118. Propanoyl-CoA transport, mitochondria
   Propanoyl-CoA [cytosol] ⇌ Propanoyl-CoA [mitochondria]
   MetaNetX MNXR103102

119. Alanine transport from mitochondia to cytoplasm
   L-Alanine [cytosol] → L-Alanine [mitochondria]
   MetaNetX MNXR95706

120. Transport reaction
   L-Serine [cytosol] → L-Serine [mitochondria]
   Rhea 35033, 35034; MetaNetX MNXR104354

121. Transport reaction
   L-Cysteine [cytosol] → L-Cysteine [mitochondria]
   Rhea 29655, 29656; MetaNetX MNXR97029

122. Postulated transport reaction
   Octadecenoyl-CoA (n-C18:1CoA) [cytosol] ⇌ Octadecenoyl-CoA (n-C18:1CoA) [mitochondria]
   MetaNetX MNXR102156

123. Postulated transport reaction
   Hexadecenoyl-CoA (n-C16:1CoA) [cytosol] ⇌ Hexadecenoyl-CoA (n-C16:1CoA) [mitochondria]
   MetaNetX MNXR105477

124. 25-hydroxyvitamin D2 transport in mitochondria
   25-Hydroxyvitamin D2 [cytosol] → 25-Hydroxyvitamin D2 [mitochondria]
   MetaNetX MNXR94737

125. Major Facilitator(MFS) TCDB:2.A.1.4.7
   Glycerol 3-phosphate [cytosol] + Phosphate [mitochondria] → Glycerol 3-phosphate [mitochondria] + Phosphate [cytosol]
   Genes: SLC37A1
   Rhea 29016, 29015; MetaNetX MNXR100321

126. Transport of bytyrylcarnitine into mitochondrial matrix
   Butyryl carnitine [cytosol] ⇌ Butyryl carnitine [mitochondria]
   Genes: SLC25A20
   MetaNetX MNXR96415

127. Mitochondrial Carrier (Mc) Tcdb:2.A.29.8.3
   Butyryl carnitine [cytosol] + L-Carnitine [mitochondria] ⇌ Butyryl carnitine [mitochondria] + L-Carnitine [cytosol]
   Genes: SLC25A20

128. (9Z)-hexadecenoyl-l-carnitine:carnitine antiport (Cytosol to mitochondira)
   L-Carnitine [mitochondria] + Hexadecenoyl carnitine [cytosol] ⇌ L-Carnitine [cytosol] + Hexadecenoyl carnitine [mitochondria]

129. Facilitated Diffusion
   Malonyl-Carnitin [mitochondria] + L-Carnitine [cytosol] ⇌ Malonyl-Carnitin [cytosol] + L-Carnitine [mitochondria]

130. Transport of Hexadecenoate (N-C16:1) via Carnitine Antiport, Mitochondrial
   L-Carnitine [mitochondria] + Hexadecenoate (n-C16:1) [cytosol] ⇌ L-Carnitine [cytosol] + Hexadecenoate (n-C16:1) [mitochondria]

131. Facilitated diffusion
   C20:4 carnitine [peroxisome/glyoxysome] + L-Carnitine [cytosol] → C20:4 carnitine [cytosol] + L-Carnitine [peroxisome/glyoxysome]
   MetaNetX MNXR105421

132. HMR 2757
   C20:4 carnitine [mitochondria] + L-Carnitine [cytosol] ⇌ C20:4 carnitine [cytosol] + L-Carnitine [mitochondria]
   Genes: SLC22A9 or SLC22A1 or SLC25A20 or SLC25A29 or SLC22A4

133. HMR 2603
   Dodecanoylcarnitine [mitochondria] + L-Carnitine [cytosol] ⇌ Dodecanoylcarnitine [cytosol] + L-Carnitine [mitochondria]
   Genes: SLC22A9 or SLC22A1 or SLC25A20 or SLC25A29 or SLC22A4

134. Carnitine O-Acetyltransferase
   Dodecanoylcarnitine + CoA ⇌ L-Carnitine + Dodecanoyl-CoA (n-C12:0CoA)  (mitochondria)
   Genes: CRAT or CPT2

135. HMR 2609
   Tetradecanoylcarnitine [mitochondria] + L-Carnitine [cytosol] ⇌ Tetradecanoylcarnitine [cytosol] + L-Carnitine [mitochondria]
   Genes: SLC22A9 or SLC22A1 or SLC25A20 or SLC25A29 or SLC22A4

136. Tetradecanoyl-l-carnitine:carnitine antiport (Cytosol to mitochondira)
   L-Carnitine [mitochondria] + Tetradecanoyl carnitine [cytosol] ⇌ L-Carnitine [cytosol] + Tetradecanoyl carnitine [mitochondria]
   Genes: SLC22A9 or SLC22A1 or SLC25A20 or SLC25A29 or SLC22A4

137. HMR 2621
   Tetradecenoylcarnitine(9) [mitochondria] + L-Carnitine [cytosol] ⇌ Tetradecenoylcarnitine(9) [cytosol] + L-Carnitine [mitochondria]
   Genes: SLC22A9 or SLC22A1 or SLC25A20 or SLC25A29 or SLC22A4

138. HMR 2624
   L-Carnitine [cytosol] + Pendtadenoyl carnitine [mitochondria] ⇌ L-Carnitine [mitochondria] + Pendtadenoyl carnitine [cytosol]
   Genes: SLC22A9 or SLC22A1 or SLC25A20 or SLC25A29 or SLC22A4

139. HMR 2737
   13Z,16Z,19Z-Docosatrienoylcarnitine [cytosol] + L-Carnitine [mitochondria] ⇌ 13Z,16Z,19Z-Docosatrienoylcarnitine [mitochondria] + L-Carnitine [cytosol]
   Genes: SLC22A9 or SLC22A1 or SLC25A20 or SLC25A29 or SLC22A4

140. Carnitine O-Acetyltransferase
   13Z,16Z,19Z-Docosatrienoyl Coenzyme A + L-Carnitine ⇌ 13Z,16Z,19Z-Docosatrienoylcarnitine + CoA  (mitochondria)
   Genes: CRAT or CPT2

141. HMR 2634
   L-Carnitine [cytosol] + Trans-Hexadec-2-enoyl carnitine [mitochondria] ⇌ L-Carnitine [mitochondria] + Trans-Hexadec-2-enoyl carnitine [cytosol]
   Genes: SLC22A9 or SLC22A1 or SLC25A20 or SLC25A29 or SLC22A4

142. HMR 2649
   Heptadecenoylcarnitine(7) [mitochondria] + L-Carnitine [cytosol] ⇌ Heptadecenoylcarnitine(7) [cytosol] + L-Carnitine [mitochondria]
   Genes: SLC22A9 or SLC22A1 or SLC25A20 or SLC25A29 or SLC22A4

143. HMR 2652
   Heptadecenoylcarnitine(8) [mitochondria] + L-Carnitine [cytosol] ⇌ Heptadecenoylcarnitine(8) [cytosol] + L-Carnitine [mitochondria]
   Genes: SLC22A9 or SLC22A1 or SLC25A20 or SLC25A29 or SLC22A4

144. HMR 2673
   L-Carnitine [mitochondria] + Linoelaidyl carnitine [cytosol] ⇌ L-Carnitine [cytosol] + Linoelaidyl carnitine [mitochondria]
   Genes: SLC22A9 or SLC22A1 or SLC25A20 or SLC25A29 or SLC22A4

145. HMR 2676
   Nonadecanoylcarnitine [mitochondria] + L-Carnitine [cytosol] ⇌ Nonadecanoylcarnitine [cytosol] + L-Carnitine [mitochondria]
   Genes: SLC22A9 or SLC22A1 or SLC25A20 or SLC25A29 or SLC22A4

146. Carnitine O-Acetyltransferase
   Nonadecanoylcarnitine + CoA ⇌ Nonadecanoyl Coenzyme A + L-Carnitine  (mitochondria)
   Genes: CRAT or CPT2

147. HMR 2682
   Eicosenoylcarnitine(7) [mitochondria] + L-Carnitine [cytosol] ⇌ Eicosenoylcarnitine(7) [cytosol] + L-Carnitine [mitochondria]
   Genes: SLC22A9 or SLC22A1 or SLC25A20 or SLC25A29 or SLC22A4

148. Carnitine O-Acetyltransferase
   13Z-Eicosenoyl Coenzyme A + L-Carnitine ⇌ Eicosenoylcarnitine(7) + CoA  (mitochondria)
   Genes: CRAT or CPT2

149. Carnitine O-Acetyltransferase
   8Z,11Z-Eicosadienoyl Coenzyme A + L-Carnitine ⇌ 8Z,11Z-Eicosadienoylcarnitine + CoA  (mitochondria)
   Genes: CRAT or CPT2

150. HMR 2691
   8Z,11Z-Eicosadienoylcarnitine [cytosol] + L-Carnitine [mitochondria] ⇌ 8Z,11Z-Eicosadienoylcarnitine [mitochondria] + L-Carnitine [cytosol]
   Genes: SLC22A9 or SLC22A1 or SLC25A20 or SLC25A29 or SLC22A4

151. HMR 2700
   Heneicosanoylcarnitine [mitochondria] + L-Carnitine [cytosol] ⇌ Heneicosanoylcarnitine [cytosol] + L-Carnitine [mitochondria]
   Genes: SLC22A9 or SLC22A1 or SLC25A20 or SLC25A29 or SLC22A4

152. Carnitine O-Acetyltransferase
   Docosanoylcarnitine + CoA ⇌ L-Carnitine + Docosanoyl Coenzyme A  (mitochondria)
   Genes: CRAT or CPT2

153. HMR 2706
   Docosenoylcarnitine [mitochondria] + L-Carnitine [cytosol] ⇌ Docosenoylcarnitine [cytosol] + L-Carnitine [mitochondria]
   Genes: SLC22A9 or SLC22A1 or SLC25A20 or SLC25A29 or SLC22A4

154. (9Z,12Z)-octadecadienoyl-l-carnitine:carnitine antiport (Cytosol to mitochondira)
   L-Carnitine [mitochondria] + Linoleyl carnitine [cytosol] ⇌ L-Carnitine [cytosol] + Linoleyl carnitine [mitochondria]
   Genes: SLC22A9 or SLC22A1 or SLC25A20 or SLC25A29 or SLC22A4

155. HMR 2722
   L-Carnitine [mitochondria] + Timnodonyl carnitine [cytosol] ⇌ L-Carnitine [cytosol] + Timnodonyl carnitine [mitochondria]
   Genes: SLC22A9 or SLC22A1 or SLC25A20 or SLC25A29 or SLC22A4

156. HMR 2731
   Cervonyl carnitine [mitochondria] + L-Carnitine [cytosol] ⇌ Cervonyl carnitine [cytosol] + L-Carnitine [mitochondria]
   Genes: SLC22A9 or SLC22A1 or SLC25A20 or SLC25A29 or SLC22A4

157. Carnitine O-Acetyltransferase
   9E-Octadecenoic Acid + L-Carnitine ⇌ CoA + Elaidic carnitine  (mitochondria)
   Genes: CRAT or CPT2

158. HMR 2667
   L-Carnitine [mitochondria] + Elaidic carnitine [cytosol] ⇌ L-Carnitine [cytosol] + Elaidic carnitine [mitochondria]
   Genes: SLC22A9 or SLC22A1 or SLC25A20 or SLC25A29 or SLC22A4

159. HMR 2734
   11Z,14Z,17Z-Eicosatrienoylcarnitine [cytosol] + L-Carnitine [mitochondria] ⇌ 11Z,14Z,17Z-Eicosatrienoylcarnitine [mitochondria] + L-Carnitine [cytosol]
   Genes: SLC22A9 or SLC22A1 or SLC25A20 or SLC25A29 or SLC22A4

160. Carnitine O-Acetyltransferase
   11Z,14Z,17Z-Eicosatrienoyl Coenzyme A + L-Carnitine ⇌ 11Z,14Z,17Z-Eicosatrienoylcarnitine + CoA  (mitochondria)
   Genes: CRAT or CPT2

161. (6Z,9Z,12Z)-octadecatrienoyl-l-carnitine:carnitine antiport (Cytosol to mitochondira)
   L-Carnitine [mitochondria] + Gamma-linolenyl carnitine [cytosol] ⇌ L-Carnitine [cytosol] + Gamma-linolenyl carnitine [mitochondria]
   Genes: SLC22A9 or SLC22A1 or SLC25A20 or SLC25A29 or SLC22A4

162. HMR 2753
   L-Carnitine [cytosol] + Dihomo-gamma-linolenyl carnitine [mitochondria] ⇌ L-Carnitine [mitochondria] + Dihomo-gamma-linolenyl carnitine [cytosol]
   Genes: SLC22A9 or SLC22A1 or SLC25A20 or SLC25A29 or SLC22A4

163. Carnitine O-Acetyltransferase
   11Z-Docosenoyl Coenzyme A + L-Carnitine ⇌ Docosenoylcarnitine(11) + CoA  (mitochondria)
   Genes: CRAT or CPT2

164. HMR 2709
   Docosenoylcarnitine(11) [mitochondria] + L-Carnitine [cytosol] ⇌ Docosenoylcarnitine(11) [cytosol] + L-Carnitine [mitochondria]
   Genes: SLC22A9 or SLC22A1 or SLC25A20 or SLC25A29 or SLC22A4

165. HMR 2760
   Adrenyl carnitine [mitochondria] + L-Carnitine [cytosol] ⇌ Adrenyl carnitine [cytosol] + L-Carnitine [mitochondria]
   Genes: SLC22A9 or SLC22A1 or SLC25A20 or SLC25A29 or SLC22A4

166. HMR 2764
   L-Carnitine [mitochondria] + Docosa-4,7,10,13,16-pentaenoyl carnitine [cytosol] ⇌ L-Carnitine [cytosol] + Docosa-4,7,10,13,16-pentaenoyl carnitine [mitochondria]
   Genes: SLC22A9 or SLC22A1 or SLC25A20 or SLC25A29 or SLC22A4

167. HMR 2769
   11Z,14Z-Eicosadienoylcarnitine [mitochondria] + L-Carnitine [cytosol] ⇌ 11Z,14Z-Eicosadienoylcarnitine [cytosol] + L-Carnitine [mitochondria]
   Genes: SLC22A9 or SLC22A1 or SLC25A20 or SLC25A29 or SLC22A4

168. Carnitine O-Acetyltransferase
   Cis,cis-11,14-eicosadienoyl-CoA + L-Carnitine ⇌ 11Z,14Z-Eicosadienoylcarnitine + CoA  (mitochondria)
   Genes: CRAT or CPT2

169. Carnitine O-Acetyltransferase
   13Z,16Z-Docosadienoyl Coenzyme A + L-Carnitine ⇌ 13Z,16Z-Docosadienoylcarnitine + CoA + H+  (mitochondria)
   Genes: CRAT or CPT2

170. HMR 2772
   13Z,16Z-Docosadienoylcarnitine [cytosol] + L-Carnitine [mitochondria] ⇌ 13Z,16Z-Docosadienoylcarnitine [mitochondria] + L-Carnitine [cytosol]
   Genes: SLC22A9 or SLC22A1 or SLC25A20 or SLC25A29 or SLC22A4

171. HMR 8418
   L-Carnitine [mitochondria] + 2,6 dimethylheptanoyl carnitine [cytosol] ⇌ L-Carnitine [cytosol] + 2,6 dimethylheptanoyl carnitine [mitochondria]

172. L carnitine transport out of mitochondria via diffusion
   L-Carnitine [mitochondria] ⇌ L-Carnitine [cytosol]
   Genes: SLC25A20
   Rhea 34962, 34960; MetaNetX MNXR96906

173. Carnithine acetylcarnithine carrier  mitochondrial
   O Acetylcarnitine [cytosol] + L-Carnitine [mitochondria] ⇌ O Acetylcarnitine [mitochondria] + L-Carnitine [cytosol]
   Genes: SLC25A20
   Rhea 49911, 49909; MetaNetX MNXR96898

174. O acetylcarnintine transport into mitochondria via diffusion
   O Acetylcarnitine [cytosol] ⇌ O Acetylcarnitine [mitochondria]
   Genes: SLC25A20
   MetaNetX MNXR95412

175. Mitochondrial Carrier (Mc) Tcdb:2.A.29.8.3
   Octanoyl carnitine [cytosol] + L-Carnitine [mitochondria] ⇌ Octanoyl carnitine [mitochondria] + L-Carnitine [cytosol]
   Genes: SLC25A20

176. Hexadecanoyl-l-carnitine:carnitine antiport (Cytosol to mitochondira)
   L-Carnitine [mitochondria] + L-Palmitoylcarnitine [cytosol] ⇌ L-Carnitine [cytosol] + L-Palmitoylcarnitine [mitochondria]
   Genes: SLC25A20

177. (9Z)-octadecenoyl-l-carnitine:carnitine antiport (Cytosol to mitochondira)
   L-Carnitine [mitochondria] + Octadecenoyl carnitine [cytosol] ⇌ L-Carnitine [cytosol] + Octadecenoyl carnitine [mitochondria]
   Genes: SLC25A20

178. Mitochondrial Carrier (Mc) Tcdb:2.A.29.8.3
   L-Carnitine [mitochondria] + Propionyl-carnitine [cytosol] ⇌ L-Carnitine [cytosol] + Propionyl-carnitine [mitochondria]
   Genes: SLC25A20

179. HMR 2670
   Octadecenoylcarnitine(11) [mitochondria] + L-Carnitine [cytosol] ⇌ Octadecenoylcarnitine(11) [cytosol] + L-Carnitine [mitochondria]
   Genes: SLC22A9 or SLC22A1 or SLC25A20 or SLC25A29 or SLC22A4

180. Carnitine O-Acetyltransferase
   Cis,cis,cis-10,13,16-docosatrienoyl-CoA + L-Carnitine ⇌ 10Z,13Z,16Z-Docosatrienoylcarnitine + CoA  (mitochondria)
   Genes: CRAT or CPT2

181. HMR 2775
   10Z,13Z,16Z-Docosatrienoylcarnitine [cytosol] + L-Carnitine [mitochondria] ⇌ 10Z,13Z,16Z-Docosatrienoylcarnitine [mitochondria] + L-Carnitine [cytosol]
   Genes: SLC22A9 or SLC22A1 or SLC25A20 or SLC25A29 or SLC22A4

182. HMR 2679
   Arachidyl carnitine [mitochondria] + L-Carnitine [cytosol] ⇌ Arachidyl carnitine [cytosol] + L-Carnitine [mitochondria]
   Genes: SLC22A9 or SLC22A1 or SLC25A20 or SLC25A29 or SLC22A4

183. Carnitine O-Acetyltransferase
   7Z-Octadecenoyl Coenzyme A + L-Carnitine ⇌ Octadecenoylcarnitine(11) + CoA  (mitochondria)
   Genes: CRAT or CPT2

184. HMR 2685
   Eicosenoylcarnitine(9) [mitochondria] + L-Carnitine [cytosol] ⇌ Eicosenoylcarnitine(9) [cytosol] + L-Carnitine [mitochondria]
   Genes: SLC22A9 or SLC22A1 or SLC25A20 or SLC25A29 or SLC22A4

185. Carnitine O-Acetyltransferase
   11-cis-eicosenoyl-CoA + L-Carnitine ⇌ Eicosenoylcarnitine(9) + CoA  (mitochondria)
   Genes: CRAT or CPT2

186. HMR 2688
   Eicosenoylcarnitine(11) [mitochondria] + L-Carnitine [cytosol] ⇌ Eicosenoylcarnitine(11) [cytosol] + L-Carnitine [mitochondria]
   Genes: SLC22A9 or SLC22A1 or SLC25A20 or SLC25A29 or SLC22A4

187. Carnitine O-Acetyltransferase
   9Z-Eicosenoyl Coenzyme A + L-Carnitine ⇌ Eicosenoylcarnitine(11) + CoA  (mitochondria)
   Genes: CRAT or CPT2

188. HMR 2695
   5Z,8Z,11Z-Eicosatrienoylcarnitine [cytosol] + L-Carnitine [mitochondria] ⇌ 5Z,8Z,11Z-Eicosatrienoylcarnitine [mitochondria] + L-Carnitine [cytosol]
   Genes: SLC22A9 or SLC22A1 or SLC25A20 or SLC25A29 or SLC22A4

189. Carnitine O-Acetyltransferase
   5Z,8Z,11Z-Eicosatrienoyl Coenzyme A + L-Carnitine ⇌ 5Z,8Z,11Z-Eicosatrienoylcarnitine + CoA  (mitochondria)
   Genes: CRAT or CPT2

190. HMR 2703
   Docosanoylcarnitine [mitochondria] + L-Carnitine [cytosol] ⇌ Docosanoylcarnitine [cytosol] + L-Carnitine [mitochondria]
   Genes: SLC22A9 or SLC22A1 or SLC25A20 or SLC25A29 or SLC22A4

191. Carnitine O-Acetyltransferase
   Heneicosanoylcarnitine + CoA ⇌ Heneicosanoyl Coenzyme A + L-Carnitine  (mitochondria)
   Genes: CRAT or CPT2

192. Carnitine O-Acetyltransferase
   Cis-13-docosenoyl-CoA + L-Carnitine ⇌ Docosenoylcarnitine + CoA  (mitochondria)
   Genes: CRAT or CPT2

193. HMR 2712
   Octadecatrienoylcarnitine [mitochondria] + L-Carnitine [cytosol] ⇌ Octadecatrienoylcarnitine [cytosol] + L-Carnitine [mitochondria]
   Genes: SLC22A9 or SLC22A1 or SLC25A20 or SLC25A29 or SLC22A4

194. Carnitine O-Acetyltransferase
   Octadecatrienoylcarnitine + CoA ⇌ L-Carnitine + Alpha-Linolenoyl-CoA  (mitochondria)
   Genes: CRAT or CPT2

195. HMR 2715
   L-Carnitine [mitochondria] + Stearidonyl carnitine [cytosol] ⇌ L-Carnitine [cytosol] + Stearidonyl carnitine [mitochondria]
   Genes: SLC22A9 or SLC22A1 or SLC25A20 or SLC25A29 or SLC22A4

196. HMR 2718
   L-Carnitine [mitochondria] + Eicosatetranoyl carnitine [cytosol] ⇌ L-Carnitine [cytosol] + Eicosatetranoyl carnitine [mitochondria]
   Genes: SLC22A9 or SLC22A1 or SLC25A20 or SLC25A29 or SLC22A4

197. HMR 2727
   Clupanodonyl carnitine [cytosol] + L-Carnitine [mitochondria] ⇌ Clupanodonyl carnitine [mitochondria] + L-Carnitine [cytosol]
   Genes: SLC22A9 or SLC22A1 or SLC25A20 or SLC25A29 or SLC22A4

198. HMR 3520
   L-Carnitine [mitochondria] + 4,8 dimethylnonanoyl carnitine [cytosol] ⇌ L-Carnitine [cytosol] + 4,8 dimethylnonanoyl carnitine [mitochondria]

199. HMR 2644
   L-Carnitine [cytosol] + Heptadecanoyl carnitine [mitochondria] ⇌ L-Carnitine [mitochondria] + Heptadecanoyl carnitine [cytosol]
   Genes: SLC22A9 or SLC22A1 or SLC25A20 or SLC25A29 or SLC22A4

200. Carnitine O-Acetyltransferase
   Tetradecanoylcarnitine + CoA ⇌ L-Carnitine + Tetradecanoyl-CoA (n-C14:0CoA)  (mitochondria)
   Genes: CRAT or CPT2

201. Carnitine O-Acetyltransferase
   9E-Tetradecenoyl Coenzyme A + L-Carnitine + 2 H+ ⇌ CoA + Tetradecanoyl carnitine  (mitochondria)
   Genes: CRAT or CPT2

202. Carnitine O-Acetyltransferase
   5Z-Tetradecenoyl Coenzyme A + L-Carnitine ⇌ Tetradecenoylcarnitine(9) + CoA  (mitochondria)
   Genes: CRAT or CPT2

203. Carnitine O-Acetyltransferase
   7Z-Hexadecenoyl Coenzyme A + L-Carnitine ⇌ CoA + Trans-Hexadec-2-enoyl carnitine  (mitochondria)
   Genes: CRAT or CPT2

204. Carnitine O-Acetyltransferase
   10Z-Heptadecenoyl Coenzyme A + L-Carnitine ⇌ Heptadecenoylcarnitine(7) + CoA  (mitochondria)
   Genes: CRAT or CPT2

205. Carnitine O-Acetyltransferase
   9Z-Heptadecenoyl Coenzyme A + L-Carnitine ⇌ Heptadecenoylcarnitine(8) + CoA  (mitochondria)
   Genes: CRAT or CPT2

206. Octadecanoyl-l-carnitine:carnitine antiport (Cytosol to mitochondira)
   L-Carnitine [mitochondria] + Stearoylcarnitine [cytosol] ⇌ L-Carnitine [cytosol] + Stearoylcarnitine [mitochondria]
   Genes: SLC22A9 or SLC22A1 or SLC25A20 or SLC25A29 or SLC22A4

Subsystem: Transport, mitochondrial